LIPE (Homo sapiens): relations recorded in PhosphoSitePlus

LIPE has its phosphorylation controlled by CAMK1 [PMID 2537200, 3345839, 15308678, 16188906, 17785468, 18398140 and 10 more]; PRKAA1 [PMID 2537200, 3345839, 15308678, 16188906, 17785468, 18398140 and 10 more]; PRKACA [PMID 2537200, 3345839, 9417067, 10940339, 12832420, 15308678 and 7 more]; PRKG1 [PMID 2537200, 3345839, 15308678, 16188906, 18398140, 19018281 and 3 more].